Different doses of UV-B radiation affect pigmented potatoes’ growth and quality during the whole growth period
Different doses of UV-B radiation affect pigmented potatoes’ growth and quality during the whole growth period. Xiaojie Wu, et al. Front Plant Sci. 2023;14:1101172. PMC9929570, F6

Impacts of increased different UV-B exposure on Structural Genes of Anthocyanin Synthesis Pathway in Tuber (CK, T1, and T2 were treated with different UV-B treatments, and 48, 60, 72 and 84 were the different growth stages of “Huaxinyangyu” and “Jianchuanhong”). PAL, phenylalnine ammonialyase; CHS, chalcone synthase; CHI, chalcone isomerase; F3H, flavanone 3-hydroxylase; F3’5’H, flavanone 3′,5′-hydroxylase; F3’H, flavanone 3′-hydroxylase; DFR, dihydroflavonol 4-reductase; ANS, anthocyanin synthetase; UFGT, UDP glucose-flavonoid 3-O-glucosyltransferase. According to the Duncan test, different letters indicate a significant difference (p< 0.05) among the treatments. The error bars represent the mean ± SE.).
